Reaction: Reduced acceptor + cyclohexane-1,3-dione = 3-hydroxycyclohexanone + Acceptor
Not balanced or not checked.
Compounds:
- Reduced acceptor (MNXM1102419; keggC:C00030)
- cyclohexane-1,3-dione (MNXM1368813; chebi:17766), C6H8O2, charge 0, SMILES O=C1CCCC(=O)C1
- 3-hydroxycyclohexanone (MNXM4338; chebi:17611), C6H10O2, charge 0, SMILES O=C1CCCC(O)C1
- Acceptor (MNXM8975; keggC:C00028)

The same reaction in each source database:
- KEGG: 3-Hydroxycyclohexanone + Acceptor <=> Cyclohexane-1,3-dione + Reduced acceptor

Names: 3-hydroxycyclohexanone:acceptor 1-oxidoreductase; 3-hydroxycyclohexanone dehydrogenase
EC numbers: 1.1.99.26 (3-hydroxycyclohexanone dehydrogenase)
Source identifiers: KEGG R03212
MetaNetX MNXR108023
